Drug: Domperidone (JP18/USAN/INN)
KEGG drug D01745
Also called: Motilium (TN)

## Properties
Formula: C22H24ClN5O2
Exact mass: 425.1619
Mol weight: 425.91

## Efficacy
Anti-emetic, Prokinetic, Dopamine D2 receptor antagonist

## Targets
DRD2

## Pathways of the targets
Neuroactive ligand-receptor interaction (hsa04080)
Dopaminergic synapse (hsa04728)

## Metabolism
Enzyme: CYP3A4

## Class
Neuropsychiatric agent
DG01478  Dopamine antagonist
DG01474  Dopamine D2-receptor antagonist
Gastrointestinal agent
DG01763  Propulsive
DG01762  Antiemetic
Metabolizing enzyme substrate
DG01633  CYP3A/CYP3A4 substrate
DG02913  CYP3A4 substrate

## Classification
Anatomical Therapeutic Chemical (ATC) classification > A ALIMENTARY TRACT AND METABOLISM > A03 DRUGS FOR FUNCTIONAL GASTROINTESTINAL DISORDERS > A03F PROPULSIVES > A03FA Propulsives > A03FA03 Domperidone
Therapeutic category of drugs in Japan > 2  Agents affecting individual organs > 23  Digestive organ agents > 239  Miscellaneous > 2399  Others
Drug groups > Neuropsychiatric agent > DG01478  Dopamine antagonist > DG01474  Dopamine D2-receptor antagonist > DG00057  Domperidone
Drug groups > Gastrointestinal agent > DG01763  Propulsive > DG00057  Domperidone
Drug groups > Gastrointestinal agent > DG01762  Antiemetic > DG00057  Domperidone
Drug groups > Metabolizing enzyme substrate > DG01633  CYP3A/CYP3A4 substrate > DG02913  CYP3A4 substrate > DG00057  Domperidone
Target-based classification of drugs > G Protein-coupled receptors > Rhodopsin family > Dopamine > DRD2
Drugs listed in the Japanese Pharmacopoeia > Chemicals
Drug metabolizing enzymes and transporters [br08309.html] > Drug metabolizing enzymes

## Comment
Benzamide derivative
Therapeutic category: 2399
ATC code: A03FA03
Chemical structure group: DG00057
Product (DG00057): D01745<JP>

## Cross-references
CAS: 57808-66-9
PubChem: 7848808
LigandBox: D01745
NIKKAJI: J3.199B
